Pantothenate and CoA biosynthesis (pathway)

ModelSEED model template for Gram-positive bacteria, version 7. Each reaction is followed by the functional roles that bring it into a model.

CO2 + ALCTT <=> 2 Pyruvate + H+ (rxn00003; conditional)
NADPH + H+ + ALCTT <=> NADP + 2,3-Dihydroxy-isovalerate (rxn02186; conditional)
  requires: Ketol-acid reductoisomerase (EC 1.1.1.86) OR Ketol-acid reductoisomerase (NADP(+)) (EC 1.1.1.86)
2,3-Dihydroxy-isovalerate => H2O + 3-Methyl-2-oxobutanoate (rxn00898; conditional)
  requires: Dihydroxy-acid dehydratase (EC 4.2.1.9)
H2O + 3-Methyl-2-oxobutanoate + 5-10-Methylenetetrahydrofolate <=> Tetrahydrofolate + 2-Dehydropantoate (rxn00912; conditional)
  requires: 3-methyl-2-oxobutanoate hydroxymethyltransferase (EC 2.1.2.11)
NADP + Pantoate <=> NADPH + H+ + 2-Dehydropantoate (rxn01790; conditional)
  requires: Ketol-acid reductoisomerase (EC 1.1.1.86) OR 2-dehydropantoate 2-reductase (EC 1.1.1.169) OR (2-dehydropantoate 2-reductase AND similar to Ketopantoate reductase)
H+ + N-Pantothenoylcysteine => CO2 + Pantetheine (rxn02129; conditional)
ATP + Pantetheine => ADP + H+ + Phosphopantetheine (rxn02128; conditional)
  requires: Pantothenate kinase type III, CoaX-like (EC 2.7.1.33) OR Pantothenate kinase type II, eukaryotic (EC 2.7.1.33) OR Pantothenate kinase (EC 2.7.1.33)
ATP + Phosphopantetheine => PPi + Dephospho-CoA (rxn02175; conditional)
  requires: Phosphopantetheine adenylyltransferase, type II eukaryotic (EC 2.7.7.3) OR Phosphopantetheine adenylyltransferase (EC 2.7.7.3)
ATP + Dephospho-CoA => ADP + CoA + H+ (rxn00100; conditional)
  requires: Dephospho-CoA kinase (EC 2.7.1.24) OR Dephospho-CoA kinase archaeal, predicted (EC 2.7.1.24)
ATP + N-Pantothenoylcysteine => ADP + H+ + (R)-4'-Phosphopantothenoyl-L-cysteine (rxn03047; conditional)
  requires: Pantothenate kinase type III, CoaX-like (EC 2.7.1.33) OR Pantothenate kinase (EC 2.7.1.33)
H+ + (R)-4'-Phosphopantothenoyl-L-cysteine => CO2 + Phosphopantetheine (rxn02341; conditional)
  requires: Phosphopantothenoylcysteine decarboxylase (EC 4.1.1.36)
H2O + ACP => 2 H+ + Phosphopantetheine + apo-ACP (rxn06022; conditional)
  requires: Acyl carrier protein phosphodiesterase (EC 3.1.4.14)
CoA + apo-ACP <=> Adenosine 3-5-bisphosphate + ACP (rxn06023; conditional)
  requires: Holo-[acyl-carrier protein] synthase (EC 2.7.8.7) OR Holo-[acyl-carrier protein] synthase, alternative (EC 2.7.8.7)
NAD + (R)-3,3-Dimethylmalate => NADH + CO2 + 3-Methyl-2-oxobutanoate (rxn00900; conditional)
  requires: dimethylmalate dehydrogenase (EC 1.1.1.84)
NAD + Pantoate <=> NADH + H+ + (R)-4-Dehydropantoate (rxn01789; conditional)
  requires: pantoate 4-dehydrogenase (EC 1.1.1.106)
H2O + NAD + (R)-4-Dehydropantoate <=> NADH + 2 H+ + (R)-3,3-Dimethylmalate (rxn02289; conditional)
  requires: (R)-dehydropantoate dehydrogenase (EC 1.2.1.33)
H2O + PAN <=> beta-Alanine + Pantoate (rxn01792; conditional)
ATP + Pantoate <=> ADP + H+ + (R)-4-Phosphopantoate (rxn16217; conditional)
  requires: Pantoate kinase, archaeal (EC 2.7.1.169)
ATP + beta-Alanine + (R)-4-Phosphopantoate => PPi + AMP + 2 H+ + 4-phosphopantothenate (rxn16218; conditional)
  requires: Phosphopantothenate synthetase, archaeal (EC 6.3.2.36)
CTP + L-Cysteine + 4-phosphopantothenate => PPi + CMP + 2 H+ + (R)-4'-Phosphopantothenoyl-L-cysteine (rxn09177; conditional)
  requires: Phosphopantothenoylcysteine synthetase (EC 6.3.2.5)
H2O + Pantetheine <=> PAN + Cysteamine (rxn02130; conditional)
ATP + PAN => ADP + H+ + 4-phosphopantothenate (rxn12510; conditional)
  requires: Pantothenate kinase type III, CoaX-like (EC 2.7.1.33) OR Pantothenate kinase type II, eukaryotic (EC 2.7.1.33) OR Pantothenate kinase (EC 2.7.1.33)
ATP + L-Cysteine + 4-phosphopantothenate => PPi + AMP + 2 H+ + (R)-4'-Phosphopantothenoyl-L-cysteine (rxn12512; conditional)
  requires: Phosphopantothenoylcysteine synthetase (EC 6.3.2.5)
H2O + Dephospho-CoA <=> AMP + 2 H+ + Phosphopantetheine (rxn02176; conditional)